Reaction: 11 diphosphate (MNXM11) + di-trans,undeca-cis-tetradecaprenyl diphosphate (MNXM7315) = 11 isopentenyl diphosphate (MNXM83) + (2Z,6E)-farnesyl diphosphate (MNXM868)
Mass and charge balanced.
Compounds:
- diphosphate (MNXM11; chebi:33019), HO7P2, charge -3, SMILES [H]OP(=O)([O-])OP(=O)([O-])[O-]
- di-trans,undeca-cis-tetradecaprenyl diphosphate (MNXM7315; chebi:60387), C70H113O7P2, charge -3, SMILES CC(C)=CCC/C(C)=C/CC/C(C)=C/CC/C(C)=C\CC/C(C)=C\CC/C(C)=C\CC/C(C)=C\CC/C(C)=C\CC/C(C)=C\CC/C(C)=C\CC/C(C)=C\CC/C(C)=C\CC/C(C)=C\CC/C(C)=C\COP(=O)([O-])OP(=O)([O-])[O-]
- isopentenyl diphosphate (MNXM83; chebi:128769), C5H9O7P2, charge -3, SMILES C=C(C)CCOP(=O)([O-])OP(=O)([O-])[O-]
- (2Z,6E)-farnesyl diphosphate (MNXM868; chebi:162247), C15H25O7P2, charge -3, SMILES CC(C)=CCC/C(C)=C/CC/C(C)=C\COP(=O)([O-])OP(=O)([O-])[O-]

The same reaction in each source database:
- Rhea: (2Z,6E)-farnesyl diphosphate + 11 isopentenyl diphosphate = di-trans,undeca-cis-tetradecaprenyl diphosphate + 11 diphosphate

Names: trans,polycis-polyprenyl diphosphate synthase [(2Z,6E)-farnesyl diphosphate specific]
EC numbers: 2.5.1.88 (trans,polycis-polyprenyl diphosphate synthase [(2Z,6E)-farnesyl diphosphate specific])
Source identifiers: Rhea 27618
MetaNetX MNXR166513
